Organism: Caenorhabditis elegans

Steps, following the curated links (steps without a link are placed after those that make their inputs):

Reaction 1: Binding
Inputs: EGL-15(15A) [integral component of plasma membrane] + EGL-17 [extracellular region]
Outputs: EGL-17:EGL-15 [plasma membrane]
Where:
  EGL-17:EGL-15 = complex of EGL-17, EGL-15(15A)
Evidence (PubMed): 15863031, 12835392, 11746231
Followed by: step 2

Reaction 2: Binding
Inputs: EGL-17:EGL-15 + EGL-17:EGL-15
Outputs: EGL-17:EGL-15 dimer
Takes place in: plasma membrane
Where:
  EGL-17:EGL-15 dimer = complex of EGL-17, EGL-15 dimer {form 1}, EGL-17
  EGL-15 dimer {form 1} = complex of EGL-15(15A), EGL-15(15A)
Evidence (PubMed): 11746231
Followed by: step 3

Reaction 3: Autophosphorylation
Inputs: EGL-15 dimer {form 1}
Outputs: EGL-15 dimer {form 2}
Takes place in: integral component of plasma membrane
Where:
  EGL-15 dimer {form 2} = complex of EGL-15(15A)_p {phosphorylated}, EGL-15(15A)_p {phosphorylated}
Evidence (PubMed): 11746231
Followed by: step 4

Reaction 4: Binding
Inputs: EGL-15 dimer {form 2} [integral component of plasma membrane] + SEM-5:Sos-1 [cytosol]
Outputs: EGL-15 dimer:SEM-5:Sos-1 [plasma membrane]
Where:
  SEM-5:Sos-1 = complex of SEM-5, Sos-1
  EGL-15 dimer:SEM-5:Sos-1 = complex of EGL-15 dimer {form 2}, SEM-5:Sos-1
Evidence (PubMed): 14517244, 11746231
Followed by: step 5

Reaction 5: Gdp-gtp exchange
Inputs: LET-60:GDP
Outputs: LET-60:GTP
Takes place in: cytoplasmic side of plasma membrane
Regulated by: Sos-1 [plasma membrane (extrinsic to internal side of plasma membrane)]
Where:
  LET-60:GDP = complex of GDP, LET-60
  LET-60:GTP = complex of GTP, LET-60
Evidence (PubMed): 14517244, 11746231, 18050474
Followed by: step 7, step 6

Reaction 6: Hydrolysis
Inputs: LET-60:GTP
Outputs: LET-60:GDP
Takes place in: cytoplasmic side of plasma membrane
Catalyst: LET-60 [plasma membrane (intrinsic to internal side of plasmamembrane)]
Regulated by: GAP-1 [cytosol]
Evidence (PubMed): 11746231, 18050474
Followed by: step 5

Reaction 7: Binding
Inputs: LIN-45 [cytosol] + LET-60:GTP [cytoplasmic side of plasma membrane]
Outputs: LET-60:GTP:LIN-45 {form 2} [cytoplasmic side of plasma membrane]
Where:
  LET-60:GTP:LIN-45 {form 2} = complex of LIN-45, LET-60:GTP
Evidence (PubMed): 18050474
Followed by: step 8

Reaction 8: Activation
Inputs: LIN-45
Outputs: LIN-45_act
Takes place in: plasma membrane (extrinsic to internal side of plasma membrane)
Regulated by: LET-60:GTP [cytoplasmic side of plasma membrane]
Evidence (PubMed): 18050474

Reaction 9: Dephosphorylation
Inputs: EGL-15 dimer {form 2}
Outputs: EGL-15 dimer {form 1}
Takes place in: integral component of plasma membrane
Regulated by: CLR-1
Evidence (PubMed): 9585503, 11746231, 15614779, 15863031

Members (sub-pathways included) (8): egl-15, gap-1, let-60, lin-45, mek-2, mpk-1, sem-5, sos-1
Homo sapiens genes: O76282, Q9Y042

Name of the pathway: FGF signaling pathway (C. elegans) ( FGF signaling pathway )
INOH (Pathway Commons 12) IEV_0002626; GO: fibroblast growth factor receptor signaling pathway (GO:0008543)

Contains the pathways:
- ERK cascade ( FGF signaling pathway )

Evidence (PubMed): 15614779, 18050474, 15863031, 11746231